Pathway figure: A genome-wide loss-of-function screen identifies SLC26A2 as a novel mediator of TRAIL resistance.
Paper: A genome-wide loss-of-function screen identifies SLC26A2 as a novel mediator of TRAIL resistance. Lina Y. Dimberg, et al. Mol Cancer Res. ;15(4):382-394. PMC5380511, F7
Automatic matches of the figure's words to Homo sapiens gene names (unchecked): JAK1, KRAS, CDK6, RALA, TGFBR1, PIK3CA, E2F3, RALB, RAC1, CASP9, STAT1, ARHGEF6, PIK3R3, PIK3CB, PIK3CG, CDK4, MAPK10, MAPK9, MAPK1, RB1, TP53, NFKB1, TGFBR2, CHUK, RAD51, BRCA2, MAP2K1, CDC42, SMAD2, SMAD3, SMAD4, RALBP1, MAPK8, PIK3R1, STAT3, PAK2, CAMK2D, MAP2K4, SOS2, GAB1, NCK2, PRKCA, SOS1, RAF1, NCK1, TGFA, GRB2, GSK3B, CBL, MOS

Caption: (A) Use of a genome-scale integrated analysis of gene networks (GIANT()) with AGTR2, CRKL, TBX2, and SLC26A2 as inputs analyzed across all tissue types (relationship confidence > 0.5 and max number of genes set to 20). (B–C) Microarray analysis was performed on mRNA from (B) BJAB WT and LEXR samples and (C) MDA-231 SENS and TRAILR samples after treatment with TRAIL (100ng/mL), followed by GSEA analysis. (B) The KEGG Pancreatic signaling pathway (consisting mostly of ErbB/EGFR signaling pathways) is displayed with core genes upregulated (enriched) in the trail treated BJAB-LEXR samples as compared to trail treated BJAB-WT samples in red. (C) The KEGG ErbB signaling pathway is displayed with core genes upregulated (enriched) in the trail treated MDA-231 TRAILR samples as compared to the trail treated MDA-231 SENS samples.
